Centriolar satellite
Organism: Homo sapiens
Source: HPA subcellular, location

Members (216):
ACTMAP, AGBL5, AGTPBP1, AK5, ANKAR, ARL9, ASAP1, ATAD5, ATP11B, BBOF1, BCO1, BRAF, C16orf96, C20orf96, C2CD5, C5orf58, CALCR, CAPN6, CASP8, CCDC13, CCDC14, CCDC57, CCDC65, CCDC66, CCNO, CCP110, CD226, CD2AP, CD86, CENPU, CEP131, CEP162, CEP20, CEP43, CEP55, CEP57, CEP68, CEP72, CEP95, CEP97, CFAP52, CHD3, CLTC, CNTRL, CPA4, CSPP1, CYB5B, CYLD, CYTH4, DCC
DCDC2, DDHD2, DMBT1, DMRT2, DNAH6, DNAJA4, DNAL1, DYSF, FAM184A, FGFR1, FLII, FNIP2, FRMD4B, FRMD8, G6PD, GAS6, GKAP1, GNAI1, GNAI3, GPR162, GPR174, GPRC5C, HAUS6, HMX3, HOOK3, IFT43, IFT57, IFT74, IFT88, IL4R, INPP1, INSR, KATNA1, KATNIP, KCNRG, KCTD1, KCTD4, KEAP1, KIF1A, KIF5B, KIRREL2, KLC3, KLHL12, KLHL30, KLHL4, KLHL6, KNSTRN, LAMP5, LAS1L, LATS2
LGR4, LHCGR, LMTK2, LRIF1, LRRN1, LY9, LYST, MAP1LC3A, MAP1LC3B, MAP1LC3B2, MAP3K11, MAP3K13, MAP4K3, MATK, MCF2L2, MDM1, MDM2, MGAT4C, MIB1, MICALL1, MID1, MPDZ, MPP1, MYO5A, MYOF, NAA40, NCAPD2, NDRG2, NEK1, NEK6, NHERF1, NLRC3, NME9, NR0B1, NUDT21, OAZ1, OCRL, PACSIN2, PATJ, PCM1, PCNT, PDE11A, PDIA6, PEAR1, PELI1, PELI2, PIBF1, PIK3R5, PLEKHA4, PNPLA7
PODXL, POLD4, PPARA, PRICKLE4, PRKAR2A, PRKCQ, PSMD2, PTAR1, PTPN20, PTPN23, PXK, RAB11A, RAB11B, RAB11FIP3, RAB11FIP5, RAB15, RAB3IL1, RAB8A, RABL6, RASSF7, RBM39, RIMKLB, RIOK3, RNF167, RPP25, RRM1, SH2B1, SHD, SKA1, SLC1A5, SLC35D3, SLC35F1, SNAP91, SNTB2, SNX21, SPAG9, SPO16, SSX2IP, TACC3, TAF1D, TAP1, TLN1, TMEM63A, TP53TG3E, TRAPPC14, TRAT1, TRIM15, TRPM1, TTC21B, TUB
TUBG2, UXT, VLDLR, VSIG10, WDR13, WDR54, WDR62, WDR83, ZBED6, ZMYM1, ZNF365, ZNF408, ZNF443, ZNF701, ZNF721, ZNF799